Automatic matches of the figure's words to Homo sapiens gene names (unchecked): AUH, GPX1, MCAT, BAX, SIRT1, PI3, PTEN

Caption: Bioenergetic regulation of cellular physiology and gene expression. Dietary calories enter the cell as reducing equivalents. Carbohydrates are processed through glycolysis to generate cytosolic pyruvate and NADH (reduced nicotinamide adenine nucleotide). The pyruvate then enters the mitochondrion, is processed through pyruvate dehydrogenase, and is converted to acetyl-CoA, CO2, and NADH. Fatty acids and ketone bodies enter the mitochondrion directly, where they generate acetyl-CoA and mitochondrial NADH. NADH can be oxidized within the mitochondrion by the electron transport chain to generate an inner-membrane electrochemical gradient (ΔP = Δψ + ΔµH+). This ΔP can then be used to generate ATP by the ATP synthase. The ATP is exported to the cytosol by the adenine nucleotide translocator (ANT) to energize work. Excess mitochondrial reducing equivalents can be transferred to O2 to generate superoxide anion (O2·−). O2·− is converted to hydrogen peroxide (H2O2) by manganese superoxide dismutase (MnSOD). H2O2 can diffuse out of the mitochondrion into the cytosol and nucleus. Further reduction of H2O2 results in hydroxyl radical (·OH). The mitochondrial permeability transition pore (mtPTP) senses mitochondrial energy decline, reactive oxygen species (ROS) production, altered oxidation-reduction (redox) state, and increased Ca2+. When activated, it opens a channel in the inner membrane, collapses ΔP, and induces apoptosis. Carbohydrate calories, in the form of glucose, are monitored by the pancreatic islet cells. High serum glucose elicits the secretion of insulin, which binds to the insulin receptors of target cells. This activates the phosphatidylinositol 3 kinase (PI3K) pathway to activate Akt protein kinase B (PKB). Akt phosphorylates the forkhead box, subgroup O (FOXO) transcription factors, barring them from the nucleus and their binding to insulin response elements (IREs). IREs are upstream of the mitochondrial transcription factor coactivator, peroxisome proliferator–activated receptor gamma coactivator 1 alpha (PGC-1α). In the absence of FOXO binding to IRE, PGC-1α transcription is reduced and mitochondrial biogenesis and oxidative phosphorylation (OXPHOS) decline, shifting metabolism toward glycolysis. When carbohydrates are limiting, serum glucose declines; insulin secretion diminishes; and the FOXOs become dephosphorylated and enter the nucleus, where they induce PGC-1α, upregulating mitochondrial biogenesis and OXPHOS. Furthermore, low glucose activates the pancreatic alpha cells to secrete glucagon. Glucagon binds to glucocorticoid receptors (GR) on target cells, activating adenylate cyclase (AC). cAMP activates protein kinase A (PKA) to phosphorylate cAMP response element binding (CREB), and phospho-CREB enters the nucleus, where it binds to cAMP response elements (CREs). One CRE is upstream of PGC-1α, resulting in its increased expression and the induction of mitochondrial biogenesis. Mitochondrial energetics (ATP and acetyl-CoA), redox status, and ROS also regulate cytosolic signal transduction pathways and the epigenome. Mitochondrial acetyl-CoA generated from pyruvate or fatty acids and ketones is converted to citrate. The citrate either drives the tricarboxylic acid (TCA) cycle to generate ATP or is exported to the cytosol and cleaved back to acetyl-CoA. Elevated cytosolic ATP and acetyl-CoA produced when calories are abundant can stimulate the phosphorylation and acetylation of histones, opening chromatin and stimulating transcription, growth, and cell replication. Diminished calories have the opposite effect. High acetyl-CoA also drives the acetylation and inactivation of the FOXOs and PGC-1α, shifting cellular metabolism away from OXPHOS and toward glycolysis. Glycolysis also causes the reduction of NAD+ to NADH, but oxidation of fatty acids and ketones reduces mitochondrial NAD+ to NADH but not cytosolic NAD+. The cytosolic and nuclear protein deacetylase, Sirt1, requires NAD+ as a coreactant and cannot use NADH. Therefore, during active glycolysis Sirt1 is inhibited, the FOXOs and PGC-1α remain acetylated, and the cell is biased toward glycolysis. However, during fatty acid and ketone oxidation, cytosolic NAD+ remains oxidized, the Sirt1 deacetylates the FOXOs and PGC-1α, and OXPHOS is induced. Mitochondrial H2O2 is also an important agent in signal transduction, activating an array of kinases and other signaling molecules. However, excessive H2O2 production can damage cells and can act as a mutagen, potentially activating nuclear DNA (nDNA) oncogenes or inactivating tumor-suppressor genes. Abbreviations: AMPK, AMP-activated protein kinase; APE-1, apurinic/apyrimidinic endonuclease factor 1; HNF4α, hepatocyte nuclear factor 4 alpha; IR, insulin receptor; IRS, insulin receptor substrate; MAPK, mitogen-activated protein kinase; mCAT, mitochondrially targeted catalase; MEF2, myocyte-enhancing factor 2; mtTFA, mitochondrial transcription factor A; NF-κB, nuclear factor kappa B; NRF, nuclear regulatory factor; PTEN, phosphatase and tensin homolog.
Paper: Mitochondrial Energetics and Therapeutics. Douglas C. Wallace, et al. Annu Rev Pathol. ;5:297-348. PMC3245719, F1
Pathway figure: Bioenergetic regulation of cellular physiology and gene expression
